ZBTB42 (Homo sapiens): relations recorded in Comparative Toxicogenomics Database

ZBTB42 is affected by Arsenic Trioxide [PMID 25258189]; Cuprizon [PMID 34122009]; FR900359 [PMID 37730182]; N(alpha)-methyl-L-tryptophan [PMID 31054353]; N-methyl-4-phenylpyridinium [PMID 24810058]; S-(1,2-dichlorovinyl)-L-cysteine [PMID 35811015]; aristolochic acid A [PMID 33212167]; benzatropine [PMID 34122009]; benzene-1,2,4-triol [PMID 24530881]; benzo[a]pyrene [PMID 27901495]; cisplatin [PMID 27392435, 27594783]; iron dichloride [PMID 35984750]; temozolomide [PMID 31758290]; urethane [PMID 28818685]; valproic acid [PMID 29154799].